CDKN1B mutation
KEGG variant 1027v3, Homo sapiens
Type: 
Gene: CDKN1B  cyclin-dependent kinase inhibitor 1B

Variations
mutation S27Gfs; ClinVar: 183391; dbSNP: rs786201007
mutation P69L; ClinVar: 183393; dbSNP: rs777354267
mutation S125Terfs; ClinVar: 183395; dbSNP: rs786201011
mutation W76Ter; ClinVar: 8823; dbSNP: rs121917832

Networks
Cushing syndrome (nt06360)

Diseases
Pituitary adenomas (H01102)
Cushing syndrome (H01431)

References
Georgitsi M et al. Germline CDKN1B/p27Kip1 mutation in multiple endocrine neoplasia. J Clin Endocrinol Metab 92:3321-5 (2007) doi:10.1210/jc.2006-2843
Molatore S et al. A novel germline CDKN1B mutation causing multiple endocrine tumors: clinical, genetic and functional characterization. Hum Mutat 31:E1825-35 (2010) doi:10.1002/humu.21354
Tonelli F et al. A heterozygous frameshift mutation in exon 1 of CDKN1B gene in a patient affected by MEN4 syndrome. Eur J Endocrinol 171:K7-K17 (2014) doi:10.1530/EJE-14-0080
Pellegata NS et al. Germ-line mutations in p27Kip1 cause a multiple endocrine neoplasia syndrome in rats and humans. Proc Natl Acad Sci U S A 103:15558-63 (2006) doi:10.1073/pnas.0603877103
